Quizalofop-P-ethyl: biotransformation pathway (enviPath, EAWAG-SOIL)

In the soil environment Quizalofop-P-ethyl degrades to the main degradate Quizalofop-acid by hydrolysis of the ester. Further hydrolysis of the side chain occurs resulting Quizalofop-phenol. Hydroxylation of the quinoxaline ring occurs to give 3-OH-Quizalofop-acid. Cleavage of the ether linkage leads to the formation of series of degradates containing either the quinoxaline ring or phenyl ring. Both series of degradates are further degradated to CO2. Quizalofop-acid has been identified in all of the studies with the maximum percentage formed ranging from 67 % to 84 %. The occurrence of other main metabolites 3-OH-Quizalofop-acid and 3-OH-CQO has been found to be lower ranging from 10 % to 16 %. Four minor metabolites have been identified on occasions, Quizalofopphenol, 6-Chloroquinoxaline-2-one (CQO), Ethyl-2-(4-hydroxyphenoxy)propionate (EPP) and PPA at maximum percentages of <5 %. The amounts of carbon dioxide ranged from 2.6 to 35 % of the applied radioactivity by the end of the study. Unextracted soil bound residues accounted for between 23 % and 48 % of the applied Quizalofop-P-ethyl at the end of the studies. In addition to investigations with Quizalofop-P-ethyl (R(+) enantiomer), the behaviour of the racemate (R/S)- Quizalofop-ethyl and S(-)-Quizalofop-ethyl has been studied. The dominant enantiomeric conversion was from the S(-)-Quizalofop-acid to the R(+) enantiomer.